EC 2.6.1.57, aromatic-amino-acid transaminase (SABIO-RK enzyme)
Other names: aromatic-amino-acid:2-oxoglutarate aminotransferase; aromatic amino acid aminotransferase; aromatic aminotransferase; ArAT
Class: Transferases > Transferring nitrogenous groups > Transaminases (aminotransferases)

Reactions measured:
- L-Aspartate + 2-Oxoglutarate <-> L-Glutamate + Oxaloacetate
- L-Tryptophan + 2-Oxoglutarate <-> L-Glutamate + Indolepyruvate
- Pyruvate + L-Phenylalanine <-> L-Alanine + Phenylpyruvate
- L-Phenylalanine + 2-Oxoglutarate <-> L-Glutamate + Phenylpyruvate
- L-Aspartate + Phenylpyruvate <-> L-Phenylalanine + Oxaloacetate
- L-Tyrosine + 2-Oxoglutarate <-> L-Glutamate + 3-(4-Hydroxyphenyl)pyruvate
- L-Leucine + 2-Oxoglutarate <-> L-Glutamate + 4-Methyl-2-oxopentanoate
- Oxaloacetate + L-Arogenate <-> L-Aspartate + Prephenate
- 2-Oxoglutarate + Aromatic amino acid <-> L-Glutamate + Aromatic oxo acid
- L-Phenylalanine + 4-Methylthio-2-oxobutanoate <-> L-Methionine + Phenylpyruvate
- L-Tryptophan + 4-Methylthio-2-oxobutanoate <-> L-Methionine + Indolepyruvate
- L-Tryptophan + Phenylpyruvate <-> L-Phenylalanine + Indolepyruvate
- Pyruvate + L-Tyrosine <-> L-Alanine + 3-(4-Hydroxyphenyl)pyruvate